Organism: Homo sapiens

Steps in order:

Step 1. 2-oxoglutarate + L-tyrosine → L-glutamate + 4-hydroxyphenylpyruvate
Inputs: 2-oxoglutarate + tyr
Outputs: glt + 4-hydroxyphenylpyruvate
Compartment: cytosol
Catalyst: TAT | TAT with cofactor pyridoxal-P (EC 2.6.1.5)
Where:
  TAT (as a complex) = complex of 2 TAT
Evidence (PubMed): 7999802, 6128088
Leads to: step 2

Step 2. 4-hydroxyphenylpyruvate + NADH + H+ → 4-hydroxyphenyllactate + NAD+
Inputs: NADH + H+ + 4-hydroxyphenylpyruvate
Outputs: 4-hydroxyphenyllactate + NAD+
Compartment: cytosol
EC 1.1.1.237
Leads to: step 3

Step 3. 4-hydroxyphenyllactate → 4-coumarate + H2O
Inputs: 4-hydroxyphenyllactate
Outputs: 4-coumarate + H2O
Compartment: cytosol
Leads to: step 4

Step 4. 4-coumarate + ATP + coenzyme A → 4-coumaroyl-CoA + AMP + diphosphate
Inputs: ATP + coenzyme A + 4-coumarate
Outputs: AMP + diphosphate + 4-coumaroyl-CoA
Compartment: cytosol
EC 6.2.1.12
Leads to: step 5

Step 5. 4-coumaroyl-CoA + coenzyme A + NAD+ + H2O → 4-hydroxybenzoyl-CoA + acetyl-CoA + NADH + H+
Inputs: coenzyme A + H2O + NAD+ + 4-coumaroyl-CoA
Outputs: 4-hydroxybenzoyl-CoA + NADH + H+ + acetyl-CoA
Compartment: cytosol
Leads to: step 6

Step 6. 4-hydroxybenzoyl-CoA + H2O → 4-hydroxybenzoate + coenzyme A + H+
Inputs: 4-hydroxybenzoyl-CoA + H2O
Outputs: coenzyme A + H+ + 4-hydroxybenzoate
Compartment: cytosol
EC 3.1.2.23

Members (1): TAT

Pathway: 4-hydroxybenzoate biosynthesis
HumanCyc (Pathway Commons 12) PWY-5754-1

Mammals synthesize 4-hydroxybenzoate 4-hydroxybenzoate from tyr l-tyrosine, as shown in the pathway above. This important pathway has received surprisingly little attention, and has not been well characterized. A pathway for the conversion of tyr l-tyrosine to 4-hydroxybenzoate 4-hydroxybenzoate was proposed back in 1960, based on urinary excretion studies on animals administered with various phenolic acids and the incorporation of radiolabeled phenolic acids into ubiquinone by rat liver and yeast. Based on those results, it was suggested that tyr l-tyrosine is converted to p-hydroxy-phenylpyruvate 4-hydroxyphenylpyruvate, which is then modified to 4-hydroxyphenyllactate 4-hydroxyphenyllactate and coumarate 4-coumarate. These results were confirmed by additional work performed with rat (PMID 14081946, 14253463, 6369767). The later part of the pathway, starting with coumarate 4-coumarate, has not been studied well in animals. In plants it has been shown that coumarate 4-coumarate is converted to 4-hydroxybenzoate 4-hydroxybenzoate either directly (see pwy-6431 4-hydroxybenzoate biosynthesis iv) or via CoA derivatives such as p-coumaroyl-coa 4-coumaroyl-coa and cpd-201 4-hydroxybenzoyl-coa (see pwy-6435 4-hydroxybenzoate biosynthesis v).
Evidence (PubMed): 11583838